ATN1 (atrophin 1)
Signalling relations curated in SPIKE. Organism: Homo sapiens.

- Upstream: RERE regulates (effect not stated) ATN1. Extracted automatically from Kegg XML filespath:hsa05050
- Upstream: GAPDH regulates (effect not stated) ATN1. Extracted automatically from Kegg XML filespath:hsa05050
- Upstream: BAIAP2 regulates (effect not stated) ATN1. Extracted automatically from Kegg XML filespath:hsa05050
- Interacts with: CBFA2T2 (IP) [PMID 16713569]; ARF3 (IP) [PMID 16713569]; GIGYF1 (IP) [PMID 16713569]; MAGI1 (IP) [PMID 16713569]; LYST (IP) [PMID 16713569]; CRIP2 (IP) [PMID 16713569]; CSRP2 (Y2H) [PMID 16713569]; PDCD6IP (IP) [PMID 16713569]; PSME3 (IP) [PMID 16713569]; SIAH2 (IP) [PMID 16713569]; SIAH1 (IP) [PMID 16713569]; RHOXF2 (Y2H) [PMID 16713569]; SYVN1 (IP) [PMID 16713569]; SLIT1 (IP) [PMID 16713569]; LENG8 (IP) [PMID 16713569]; RCHY1 (IP) [PMID 16713569]; CDS2 (Y2H) [PMID 16713569]; NRP1 (Y2H) [PMID 16713569]; NRP2 (Y2H) [PMID 16713569]; ZSWIM8 (Y2H) [PMID 16713569, 17145710]; RAD54L2 (Y2H) [PMID 16713569, 17145710]; KIAA1549L (Y2H) [PMID 16713569]; PLEKHA5 (Y2H) [PMID 16713569, 17145710]; MAP7D1 (Y2H) [PMID 16713569, 17145710]; TLE1 (IP) [PMID 16169070, 16713569]
- Interacts with: TEP1 (IP) [PMID 16713569]; NELL1 (IP) [PMID 16713569]; NELL2 (IP) [PMID 16713569]; NOC2L (Y2H) [PMID 16713569, 17145710]; TRIP6 (IP) [PMID 16713569]; PCSK5 (IP) [PMID 16713569]; RERE (IP) [PMID 16713569]; STXBP4 (IP) [PMID 16713569]; PFKL (IP) [PMID 16713569]; RBPMS (IP) [PMID 16713569]; CACNB1 (IP) [PMID 16713569]; RUNX1T1 (IP) [PMID 16713569]; CBFA2T3 (Y2H) [PMID 16966434, 17145710]; GCC1 (IP) [PMID 16713569]; VIM (IP) [PMID 16169070, 16713569]; GAPDH (IP) [PMID 16713569]; ZNF862 (Y2H) [PMID 16713569]; RBM10 (IP) [PMID 16713569]; PPP1R13B (Y2H) [PMID 16713569]; LTBP4 (IP) [PMID 16713569]; RBFOX2 (IP) [PMID 16713569]; NCK2 (IP) [PMID 16713569]; GRN (IP) [PMID 16713569]; ZMYND8 (IP) [PMID 16713569]; BAG6 (IP) [PMID 16713569]
- Interacts with: PRRC2A (IP) [PMID 16713569]; KAT6A (IP) [PMID 16713569]; AGRN (IP) [PMID 16713569]; ITCH (IP) [PMID 16713569]; KRTAP4-12 (IP) [PMID 16713569]; PLSCR1 (IP) [PMID 16713569]; WWP2 (IP) [PMID 16713569]; WWP1 (IP) [PMID 16713569]; WDR5 (IP) [PMID 16713569]; FBLN5 (IP) [PMID 16713569]; SPAG5 (IP) [PMID 16713569]; KAT7 (IP) [PMID 16169070, 16713569]; FBLN1 (IP) [PMID 16713569]; FBLN2 (IP) [PMID 16713569]; EFEMP1 (IP) [PMID 16713569]; BAIAP2 (IP) [PMID 10332026, 16713569]; IRF9 (Y2H) [PMID 16713569, 17145710]; EFEMP2 (IP) [PMID 16713569]; RNF31 (IP) [PMID 16713569]; MEGF11 (Y2H) [PMID 16713569, 17145710]; CRACR2A (Y2H) [PMID 16713569, 17145710]; PLPP7 (Y2H) [PMID 16713569]; TLE5 (IP) [PMID 16713569]; PSMA3 (IP) [PMID 16713569]; CPAP (IP) [PMID 16713569]
- Interacts with: USP54 (IP) [PMID 16713569]; HSPG2 (IP) [PMID 16713569]; ARFGEF3 (Y2H) [PMID 16713569]; KRT31 (IP) [PMID 16713569]; MEGF8 (IP) [PMID 16713569]; MEGF6 (IP) [PMID 16713569]; EWSR1 (IP) [PMID 16713569]; ALG13 (Y2H) [PMID 16713569, 17145710]; CHRD (IP) [PMID 16713569]; DMPK (IP) [PMID 16713569]; KAT6B (IP) [PMID 16713569]; JAG2 (IP) [PMID 16713569]; DVL2 (IP) [PMID 16713569]; ECM1 (IP) [PMID 16713569]; ATN1 (Y2H) [PMID 16713569]; ATN1 (Y2H) [PMID 16713569]; RBFOX1 [PMID 16713569]; LTBP1 (IP) [PMID 16713569]; LRP2 (IP) [PMID 16713569]; MDFI (IP) [PMID 16713569]; MBP (IP) [PMID 16713569]